ZDB-PUB-191108-32 enabled by hhex Drer
Organism: Danio rerio
Type: Gene Ontology causal activity model
Gene products: hhex

Activities:
1. activity of hhex [mutant phenotype: PMID 31697936]
   is causally upstream of or within, positive effect (+) hepaticobiliary system development [mutant phenotype: PMID 31697936]